CTP biosynthesis via salvage pathway in Haemophilus influenzae (strain PittEE)

Class: Pyrimidine metabolism

Sub-pathway: CTP from cytidine
Step 1 of 3: Uridine kinase, gene udk (CGSHiEE_02635), UniProt A5UB17, EC 2.7.1.48
  uridine + ATP = UMP + ADP + H(+) [RHEA:16825]
  cytidine + ATP = CMP + ADP + H(+) [RHEA:24674]
  Location: Cytoplasm
  Evidence for the pathway: by sequence model
